Organism: Vibrio parahaemolyticus serotype O3:K6 (strain RIMD 2210633)

Member: Apolipoprotein N-acyltransferase, gene lnt (VP0729), UniProt Q87RP8, EC 2.3.1.269
  N-terminal S-1,2-diacyl-sn-glyceryl-L-cysteinyl-[lipoprotein] + a glycerophospholipid = N-acyl-S-1,2-diacyl-sn-glyceryl-L-cysteinyl-[lipoprotein] + a 2-acyl-sn-glycero-3-phospholipid + H(+) [RHEA:48228]
  Location: Cell inner membrane; Multi-pass membrane protein
  Function: Catalyzes the phospholipid dependent N-acylation of the N-terminal cysteine of apolipoprotein, the last step in lipoprotein maturation.
  Evidence for the pathway: by sequence model

Pathway: lipoprotein biosynthesis (N-acyl transfer) (protein modification) in Vibrio parahaemolyticus serotype O3:K6 (strain RIMD 2210633).
